# RpoN regulon

Organism: Vibrio cholerae O1 biovar El Tor str. N16961
Source: CollecTF

Activated targets (62):
- VC1415: site TGGCATCCCACTTGC at NC_002505.1:1509540-1509554, ChIP-PCR, ChIP-Seq, RNA-Seq [PMID:22723378 ], PMID 22723378
- VC1519: site CGGCACCCTTTTTGC at NC_002505.1:1631840-1631854, ChIP-PCR, ChIP-Seq, RNA-Seq [PMID:22723378 ], PMID 22723378
- VC2136: site TGGCATGACTCTTGC at NC_002505.1:2291238-2291252, ChIP-PCR, ChIP-Seq, RNA-Seq [PMID:22723378 ], PMID 22723378
Operon VC2189 to VC2188
  - VC2189: site TGGCACACTAATTGA at NC_002505.1:2335940-2335954, ChIP-PCR, ChIP-Seq, RNA-Seq [PMID:22723378 ], PMID 22723378
  - VC2188
- VCA0123: site TGGCATTGAGTTTGC at NC_002506.1:137452-137466, ChIP-PCR, ChIP-Seq, RNA-Seq [PMID:22723378 ], PMID 22723378
- VC0606: site TGGCACGCCCCTTGG at NC_002505.1:637144-637158, ChIP-Seq, RNA-Seq [PMID:22723378 ], PMID 22723378
- VC1008: site TGGCTAGATTTTTGC at NC_002505.1:1078280-1078294, ChIP-Seq, RNA-Seq [PMID:22723378 ], PMID 22723378
- VC1154: site TGGCACTCTAATTGC at NC_002505.1:1226397-1226411, ChIP-Seq, RNA-Seq [PMID:22723378 ], PMID 22723378
- VC1171: site TGGCGCGAATCTTGC at NC_002505.1:1246283-1246297, ChIP-Seq, RNA-Seq [PMID:22723378 ], PMID 22723378
- VC1384: site AGGTACGAAATTTGC at NC_002505.1:1476877-1476891, ChIP-Seq, RNA-Seq [PMID:22723378 ], PMID 22723378
Operon VC1516 to VC1515
  - VC1516: site TGGAACGCTATTTGC at NC_002505.1:1630514-1630528, ChIP-Seq, RNA-Seq [PMID:22723378 ], PMID 22723378
  - VC1515
Operon VC1518 to VC1517
  - VC1518: site TGGCGCAATTATTGC at NC_002505.1:1631761-1631775, ChIP-Seq, RNA-Seq [PMID:22723378 ], PMID 22723378
  - VC1517
Operon VC1523 to VC1527
  - VC1523: site TGGCATCCCATTTGC at NC_002505.1:1638345-1638359, ChIP-Seq, RNA-Seq [PMID:22723378 ], PMID 22723378
  - VC1524
  - VC1525
  - VC1526
  - VC1527
Operon VC1678 to VC1676
  - VC1678: site TGGATTTATCTTTGC at NC_002505.1:1812548-1812562, ChIP-Seq, RNA-Seq [PMID:22723378 ], PMID 22723378
  - VC1677
  - VC1676
- VC1699: site TGGCATCGGTTTTGC at NC_002505.1:1832279-1832293, ChIP-Seq, RNA-Seq [PMID:22723378 ], PMID 22723378
- VC2005: site AGGCACAGCATTTGC at NC_002505.1:2157741-2157755, ChIP-Seq, RNA-Seq [PMID:22723378 ], PMID 22723378
Operon VC2068 to VC2066
  - VC2068: site TGGAACAAATTTTGC at NC_002505.1:2224588-2224602, ChIP-Seq, RNA-Seq [PMID:22723378 ], PMID 22723378
  - VC2067
  - VC2066
- VC2069: site TGGACTGAAAATTGC at NC_002505.1:2226620-2226634, ChIP-Seq, RNA-Seq [PMID:22723378 ], PMID 22723378
- VC2128: site TGGCTTACTTCTTGC at NC_002505.1:2282771-2282785, ChIP-Seq, RNA-Seq [PMID:22723378 ], PMID 22723378
Operon VC2134 to VC2132
  - VC2134: site TGGCATACAAATTGC at NC_002505.1:2288689-2288703, ChIP-Seq, RNA-Seq [PMID:22723378 ], PMID 22723378
  - VC2133
  - VC2132
Operon VC2140 to VC2138
  - VC2140: site TGGCACTAAAATTGC at NC_002505.1:2296157-2296171, ChIP-Seq, RNA-Seq [PMID:22723378 ], PMID 22723378
  - VC2139
  - VC2138
Operon VC2191 to VC2190
  - VC2191: site TGGCATACATATTGC at NC_002505.1:2339341-2339355, ChIP-Seq, RNA-Seq [PMID:22723378 ], PMID 22723378
  - VC2190
Operon VC2193 to VC2192
  - VC2193: site TGGCACGATTTTTTA at NC_002505.1:2341602-2341616, ChIP-Seq, RNA-Seq [PMID:22723378 ], PMID 22723378
  - VC2192
Operon VC2196 to VC2194
  - VC2196: site TGGCATGCTGCTTGC at NC_002505.1:2343981-2343995, ChIP-Seq, RNA-Seq [PMID:22723378 ], PMID 22723378
  - VC2195
  - VC2194
Operon VC2200 to VC2197
  - VC2200: site TGGTACGCTAATTGC at NC_002505.1:2347048-2347062, ChIP-Seq, RNA-Seq [PMID:22723378 ], PMID 22723378
  - VC2199
  - VC2198
  - VC2197
Operon VC2207 to VC2206
  - VC2207: site GGGTATAAATTTTGC at NC_002505.1:2352114-2352128, ChIP-Seq, RNA-Seq [PMID:22723378 ], PMID 22723378
  - VC2206
- VC2208: site TGGAACGCTCCTTGC at NC_002505.1:2352040-2352054, ChIP-Seq, RNA-Seq [PMID:22723378 ], PMID 22723378
- VC2746: site TGGCACGCTTTTCGC at NC_002505.1:2918962-2918976, ChIP-Seq, RNA-Seq [PMID:22723378 ], PMID 22723378
- VC2748: site CGGCAAGATTATTGC at NC_002505.1:2921197-2921211, ChIP-Seq, RNA-Seq [PMID:22723378 ], PMID 22723378
- VCA0017: site TGGCATCCCACTTGC at NC_002506.1:19689-19703, ChIP-Seq, RNA-Seq [PMID:22723378 ], PMID 22723378
Operon VCA0051 to VCA0049
  - VCA0051: site TGGCACAATTTATGC at NC_002506.1:59870-59884, ChIP-Seq, RNA-Seq [PMID:22723378 ], PMID 22723378
  - VCA0050
  - VCA0049
Operon VCA0105 to VCA0106
  - VCA0105: site TGGAACATTAATTGC at NC_002506.1:115093-115107, ChIP-Seq, RNA-Seq [PMID:22723378 ], PMID 22723378
  - VCA0106
- VCA0144: site TGGCATCTTCTTTGC at NC_002506.1:159102-159116, ChIP-Seq, RNA-Seq [PMID:22723378 ], PMID 22723378
- VCA0195: site CGGCGCATTTATTGC at NC_002506.1:212746-212760, ChIP-Seq, RNA-Seq [PMID:22723378 ], PMID 22723378
- VCA0734: site TGGCCTGTAATTTGC at NC_002506.1:678985-678999, ChIP-Seq, RNA-Seq [PMID:22723378 ], PMID 22723378
- VCA1016: site TGGCACGCACTATGC at NC_002506.1:965826-965840, ChIP-Seq, RNA-Seq [PMID:22723378 ], PMID 22723378

Regulator gene: Q9KP49
